Pathway: 1,6-anhydro-N-acetylmuramate degradation
Organism: Francisella philomiragia subsp. philomiragia (strain ATCC 25017 / CCUG 19701 / FSC 153 / O#319-036)

Class: Amino-sugar metabolism

Member: N-acetylmuramic acid 6-phosphate etherase, gene murQ (Fphi_1138), UniProt B0TXA4, EC 4.2.1.126
  N-acetyl-D-muramate 6-phosphate + H2O = N-acetyl-D-glucosamine 6-phosphate + (R)-lactate [RHEA:26410]
  Function: Specifically catalyzes the cleavage of the D-lactyl ether substituent of MurNAc 6-phosphate, producing GlcNAc 6-phosphate and D-lactate. Together with AnmK, is also required for the utilization of anhydro-N-acetylmuramic acid (anhMurNAc) either imported from the medium or derived from its own cell wall murein, and thus plays a role in cell wall recycling.
  Evidence for the pathway: by sequence model
